(GlcNAc)1(Man)1(Ser/Thr)1 (cpd21718) in ModelSEED biochemistry

KEGG G13026

Formed in:
- UDP-N-acetylglucosamine + (Man)1(Ser/Thr)1 <=> UDP + (GlcNAc)1(Man)1(Ser/Thr)1 (rxn39837)
Consumed in:
- UDP-N-acetylglucosamine + (GlcNAc)1(Man)1(Ser/Thr)1 <=> UDP + (GlcNAc)2(Man)1(Ser/Thr)1 (rxn39839)